Olfr181 (MGI:MGI:3030015)
GO-CAM causal activity model. Organism: Mus musculus.

Annotated activities:
- Or5k17 acts causally upstream of or within sensory perception of smell [PMID 14611657]
- Or5k17 acts causally upstream of or within G protein-coupled receptor signaling pathway [PMID 14611657]
- Or5k17 has olfactory receptor activity [PMID 14611657]
Other statements:
- Or5k17 (located in membrane) [PMID 14611657]